PLA2G1B: pathway-derived functional interactions
Reactome functional interaction network. Organism: Homo sapiens.

PLA2G1B is acted on by [activation, same reaction] MAPK3.
PLA2G1B is acted on by [activation] MAPK1.
PLA2G1B is inhibited by (-) [inhibition] PLA2R1.